Effect of TUDCA in improving metabolic disorder
Tauroursodeoxycholic acid: a bile acid that may be used for the prevention and treatment of Alzheimer’s disease. Honghu Song, et al. Front Neurosci. 2024;18(NA). PMC10909943, F7

The effect of TUDCA in improving metabolic disorder. Metabolic disorders, such as diabetes and obesity, are closely associated with AD. Intracerebroventricular (ICV) injection of Streptozotocin (STZ), a chemical used to induce both type 1 and type 2 diabetes mellitus in rodents, can be used to create a mouse model of AD, which exhibits reduced brain weight, increased levels of amyloid oligomers, impaired glucose tolerance and insulin resistance. TUDCA treatment could increase islet mass, β-cell area and glucose-stimulated insulin secretion, as well as potentiate the neuroprotective effect of insulin. Furthermore, TUDCA treatment could restore the damaged hypothalamic leptin signaling pathway, alleviate peripheral ER stress and improve overall metabolism. The association between AD and metabolism is represented by the black dashed triangle, while the influence of TUDCA is highlighted by brown arrows. In addition, TUDCA has the potential to alleviate pathological changes induced by islet amyloid polypeptide (IAPP), while effectively stimulating the release of glucagon like peptide-1 (GLP-1) by activating the bile acid receptor TGR5 located on L-cells. The brown inhibitory arrow represents the potential of TUDCA to alleviate IAPP-induced pathological changes. Additionally, the TGR5 arrow, also depicted in brown, signifies the activation effect of TUDCA. GLP-1 can not only treat diabetes and obesity through a variety of mechanisms, such as stimulating insulin secretion, inhibiting glucagon secretion, protecting β cells and decreasing food intake, but also affect neurological and cognitive functions. The aforementioned functions of GLP-1 are illustrated by purple dashed arrows

Possible Homo sapiens genes, matched automatically to the figure's text: ST3GAL4, FBN1, MICE, GCG, GLP1R, ZGLP1
